Reaction: GDP-L-fucose + Glycoprotein <-> GDP + Glycoprotein L-fucose (SABIO-RK)
MetaNetX Reaction: MNXR131909

Homo sapiens: Hexosyltransferases (EC 2.4.1).
  - Glycoprotein + GDP-L-fucose => GDP + Glycoprotein L-fucose; rate law Michaelis-Menten; pH 7, 37 °C; Vmax 3.611e-12 to 5.278e-12 mol s^-1 g^-1, concentration(unknown compound) 40 to 60 mg/ml, Km(Glycoprotein) 0.0064 M, concentration(Glycoprotein) 0 to 0.007 M, concentration(GDP-L-fucose) 0.00015 M
  - GDP-L-fucose + Glycoprotein => GDP + Glycoprotein L-fucose; rate law Michaelis-Menten; pH 7, 37 °C; concentration(GDP-L-fucose) 0.00015 M, concentration(Glycoprotein) 0 to 0.007 M, Km(Glycoprotein) 0.0012 M, Vmax 3.889e-12 to 6.389e-12 mol s^-1 g^-1, concentration(unknown compound) 40 to 60 mg/ml
Sus scrofa: Hexosyltransferases (EC 2.4.1).
  - Glycoprotein + GDP-L-fucose => GDP + Glycoprotein L-fucose; rate law Michaelis-Menten; pH 8, 37 °C; concentration(unknown compound) 4.8 mg/ml, concentration(GTP) 0.0025 M, Km(GDP-L-fucose) 7.8e-05 M, concentration(Glycoprotein) 0.0044 M, concentration(GDP-L-fucose) 6e-05 to 0.00095 M, concentration(Mg2+) 0.04 M
  - Glycoprotein + GDP-L-fucose => GDP + Glycoprotein L-fucose; rate law Michaelis-Menten; pH 8, 37 °C; concentration(Mg2+) 0.04 M, concentration(Glycoprotein) 0 to 0.013 M, concentration(GDP-L-fucose) 0.00024 M, concentration(unknown compound) 5.2 mg/ml, Km(Glycoprotein) 0.00197 to 0.002 M, concentration(GTP) 0.0025 M
  - Glycoprotein + GDP-L-fucose => Glycoprotein L-fucose + GDP; rate law Michaelis-Menten; pH 8, 37 °C; concentration(Mg2+) 0.04 M, concentration(Glycoprotein) 0 to 0.014 M, Km(Glycoprotein) 0.017 M, concentration(GTP) 0.0025 M, concentration(GDP-L-fucose) 0.00024 M, concentration(unknown compound) 5.2 mg/ml
  - Glycoprotein + GDP-L-fucose => GDP + Glycoprotein L-fucose; rate law Michaelis-Menten; pH 8, 37 °C; concentration(Glycoprotein) 0 to 0.0044 M, concentration(unknown compound) 4 to 6 mg/ml, concentration(GDP-L-fucose) 0.00024 M, Km(Glycoprotein) 0.0024 M, concentration(GTP) 0.0025 M, concentration(Mg2+) 0.04 M
Sus scrofa: galactoside 2-alpha-L-fucosyltransferase (EC 2.4.1.69), FUT2 (Q10982). Source: Enzymatic properties of the beta-galactoside alpha 1 leads to 2 fucosyltransferase from porcine submaxillary gland (PMID 7372640).
  - Glycoprotein + GDP-L-fucose => Glycoprotein L-fucose + GDP; tissue submaxillary gland; cofactor Mn2+; Vmax 0.002167 ± 0.0004167 mol s^-1 g^-1, concentration(GDP-L-fucose) 7e-06 to 5e-05 M, Kd(Glycoprotein) 0.0032 ± 0.0008 M, concentration(Enzyme) 1.9e-06 mg/ml, concentration(Glycoprotein) 0.0007 to 0.005 M, Kd(GDP-L-fucose) 1.6e-05 ± 7e-06 M, Kd(Glycoprotein) 0.0019 ± 0.0009 M, concentration(Mn2+) 0.02 M, Kd(GDP-L-fucose) 2.7e-05 ± 8e-06 M
  - GDP-L-fucose + Glycoprotein => GDP + Glycoprotein L-fucose; tissue submaxillary gland; Kd(Glycoprotein) 0.00034 ± 4e-05 M, concentration(GDP-L-fucose) 7e-06 to 5e-05 M, Kd(GDP-L-fucose) 1.1e-05 ± 2e-06 M, Kd(Glycoprotein) 0.0008 ± 0.0002 M, Kd(GDP-L-fucose) 4.6e-06 ± 7e-07 M, concentration(Glycoprotein) 0.0007 to 0.005 M, concentration(Enzyme) 6.8e-06 mg/ml, Vmax 0.0002183 ± 8.333e-06 mol s^-1 g^-1